Reaction: NADH (MNXM10) + 3,4,5-trichlorocatechol (MNXM14470) + 2 H(+) (MNXM1) = NAD(+) (MNXM8) + (1R,2S)-3,4,5-trichlorocyclohexa-3,5-diene-1,2-diol (MNXM9523)
Mass and charge balanced.
Compounds:
- NADH (MNXM10; chebi:57945), C21H27N7O14P2, charge -2, SMILES NC(=O)C1=CN([C@@H]2O[C@H](COP(=O)([O-])OP(=O)([O-])OC[C@H]3O[C@@H](N4C=NC5=C4N=CN=C5N)[C@H](O)[C@@H]3O)[C@@H](O)[C@H]2O)C=CC1
- 3,4,5-trichlorocatechol (MNXM14470; metacycM:CPD-10629), C6H2Cl3O2, charge -1, SMILES [O-]C1=C(Cl)C(Cl)=C(Cl)C=C1O
- H(+) (MNXM1; mnx:PROTON), H, charge 1, SMILES [H+]
- NAD(+) (MNXM8; chebi:57540), C21H26N7O14P2, charge -1, SMILES NC(=O)C1=CC=C[N+]([C@@H]2O[C@H](COP(=O)([O-])OP(=O)([O-])OC[C@H]3O[C@@H](N4C=NC5=C4N=CN=C5N)[C@H](O)[C@@H]3O)[C@@H](O)[C@H]2O)=C1
- (1R,2S)-3,4,5-trichlorocyclohexa-3,5-diene-1,2-diol (MNXM9523; metacycM:CPD-10628), C6H5Cl3O2, charge 0, SMILES O[C@@H]1C(Cl)=C(Cl)C(Cl)=C[C@@H]1O

The same reaction in each source database:
- MetaCyc: (1R,2S)-3,4,5-trichlorocyclohexa-3,5-diene-1,2-diol + NAD+ => 3,4,5-trichlorocatechol + NADH + 2 H+
- ModelSEED: NAD + 1,2,3-trichlorobenzene dihydrodiol = NADH + H+ + 3,4,5-trichlorocatechol

Names: RXN-9882.c; chlorobenzene dihydrodiol dehydrogenase
EC numbers: 1.3.1.119 (chlorobenzene dihydrodiol dehydrogenase)
Source identifiers: MetaCyc RXN-9882, ModelSEED rxn25909
MetaNetX MNXR123051
